# ctsR regulon

Organism: Bacillus subtilis subsp. subtilis str. 168
Source: Abasy Atlas

Repressed targets (12):
- clpX (BSU28220), ATP-dependent Clp protease ATP-binding subunit ClpX: weak evidence
- radA (BSU00870), DNA repair protein RadA: weak evidence
- clpP (BSU34540), ATP-dependent Clp protease proteolytic subunit: weak evidence
- engB (BSU28190), GTP-binding protein EngB: weak evidence
- lon1 (BSU28200), class III heat-shock ATP-dependent LonA protease: weak evidence
- disA (BSU00880), diadenylate cyclase; DNA integrity scanning protein; cell cycle checkpoint DNA scanning protein: weak evidence
- trxA (BSU28500), thioredoxin: weak evidence
- mcsA (BSU00840), hypothetical protein: weak evidence
- clpC (BSU00860), negative regulator of genetic competence ClpC/MecB: weak evidence
- mcsB (BSU00850), ATP:guanido phosphotransferase YacI: weak evidence
- clpE (BSU13700), ATP-dependent Clp protease ATP-binding subunit ClpE: weak evidence
- ctsR (BSU00830), transcriptional regulator CtsR: weak evidence

Regulator gene: BSU00830, transcriptional regulator of class III stress genes
